MINK1 (misshapen-like kinase 1)
Signalling relations curated in SPIKE. Organism: Homo sapiens.

- Interacts with: RAP2A (Y2H) [PMID 18930710]; DVL1 [PMID 17627283]